Class: enzyme

Ligands:
1. Approved drug: rivoceranib (inhibitor, inhibition; pIC50 6.3; human; PMID 21443688)
2. NG-25 (inhibitor, inhibition, non-selective; pIC50 7.2; human; PMID 25075558)
3. PP1 (inhibitor, inhibition; pIC50 6.3; human; PMID 12534346)

Target: C-terminal Src kinase
Family: Csk family
Genes: human CSK; mouse Csk; rat Csk